EC 3.1.3.4: phosphatidate phosphatase

Reaction catalysed:
- a 1,2-diacyl-sn-glycero-3-phosphate + H2O = a 1,2-diacyl-sn-glycerol + phosphate
Other names: lipin; phosphatic acid phosphatase; phosphatic acid phosphohydrolase; phosphatidic acid phosphatase
Comments:
- This enzyme catalyzes the Mg(2+)-dependent dephosphorylation of a 1,2-diacylglycerol-3-phosphate, yielding a 1,2-diacyl-sn-glycerol (DAG), the substrate for de novo lipid synthesis via the Kennedy pathway and for the synthesis of triacylglycerol.
- In lipid signaling, the enzyme generates a pool of DAG to be used for protein kinase C activation.
- The mammalian enzymes are known as lipins.
- cf. EC 3.1.3.106.
Class: Hydrolases (EC 3.-.-.-) > Acting on ester bonds (EC 3.1.-.-) > Phosphoric monoester hydrolases (EC 3.1.3.-)
Rhea reactions: a 1,2-diacyl-sn-glycero-3-phosphate + H2O = a 1,2-diacyl-sn-glycerol + phosphate (RHEA:27429); 1-O-alkyl-2-acyl-sn-glycero-3-phosphate + H2O = 1-O-alkyl-2-acyl-sn-glycerol + phosphate (RHEA:36239)
Cofactors recorded on its proteins: Mg(2+) (11), Mn(2+) (1)
Pathways recorded on its proteins:
- Lipid metabolism; phospholipid metabolism (18)
- Phospholipid metabolism; phosphatidylglycerol biosynthesis; phosphatidylglycerol from CDP-diacylglycerol (4)

Swiss-Prot proteins (37 in 16 organisms):
- Arabidopsis thaliana (Mouse-ear cress): PAH1 (Q9SF47), PAH2 (Q9FMN2)
- Bos taurus (Bovine): PLPP2 (Q2HJ61), PLPP3 (Q3SZE3)
- Cavia porcellus (Guinea pig): PLPP1 (O88956)
- Drosophila melanogaster (Fruit fly): wun (Q9V576)
- Escherichia coli (strain K12): pgpB (P0A924)
- Escherichia coli O157:H7: pgpB (P0A925)
- Haemophilus influenzae (strain ATCC 51907 / DSM 11121 / KW20 / Rd): pgpB (P44570)
- Homo sapiens (Human): LPIN1 (Q14693), LPIN2 (Q92539), LPIN3 (Q9BQK8), PLPP1 (O14494), PLPP2 (O43688), PLPP3 (O14495), PLPP4 (Q5VZY2), PLPP5 (Q8NEB5)
- Mus musculus (Mouse): Lpin1 (Q91ZP3), Lpin2 (Q99PI5), Lpin3 (Q99PI4), Plpp1 (Q61469), Plpp2 (Q9DAX2), Plpp3 (Q99JY8), Plpp4 (Q0VBU9), Plpp5 (Q3UMZ3)
- Mus spretus (Western Mediterranean mouse) (Mus musculus spretus): Lpin3 (Q7TNN8)
- Rattus norvegicus (Rat): Plpp1 (O08564), Plpp2 (Q8K593), Plpp3 (P97544)
- Saccharomyces cerevisiae (strain ATCC 204508 / S288c) (Baker's yeast): APP1 (P53933), DPP1 (Q05521), LPP1 (Q04396), PAH1 (P32567)
- Schizosaccharomyces pombe (strain 972 / ATCC 24843) (Fission yeast): dpp1 (Q9UUA6)
- Shigella flexneri: pgpB (P0A926)
- Sus scrofa (Pig): PLPP1 (P60588)
- Xenopus laevis (African clawed frog): plpp5 (Q6GQ62)
